# SCO4190 regulon

Organism: Streptomyces coelicolor A3(2)
Source: Abasy Atlas

Repressed targets (1):
- SCO4190, GntR family transcriptional regulator: weak evidence

Targets with no stated sign (1):
- SCO4191, hydrolase: weak evidence
